Kinetic measurements of one enzymatic reaction
Homo sapiens: chymase (EC 3.4.21.39), CMA1 (P23946). Source: Multiple Determinants for theH igh Substrate Specificity of an Angiotensin II-forming Chymase from the Human Heart (PMID 1918036).
  forward direction; tissue heart; rate law Michaelis-Menten; recombinant; pH 8, 37 °C; kcat 160 ± 6 s^-1, kcat/Km(Angiotensin I) 1.5e+06 M^-1 s^-1, concentration(Angiotensin I) 1e-05 to 0.0007 M, Km(Angiotensin I) 0.00011 ± 1e-05 M, concentration(unknown compound) 1.08e-10 to 2.165e-09 M

Reaction: H2O + Angiotensin I <-> Angiotensin II + His-Ala (SABIO-RK)
MetaNetX Reaction: MNXR130911